octyl dimethyl 4-aminobenzoic acid
Chironomus riparius, Comparative Toxicogenomics Database, MeSH C015402

Octyl dimethyl 4-aminobenzoic acid results in increased expression of mRNA:
- ECR (PMID 23591065)
